Caption: The relationship between eyelid conditioning and the circuitry of the cerebellum. During eyelid conditioning, mossy fibers (Mossy) convey information about the CS. This afferent influences cerebellar nucleus output through direct excitatory connections onto the nucleus cells (mf→nuc synapses) and through a more indirect projection onto a large number of granule cells (gr→Pkj synapses;Granule) that ultimately results in Purkinje (PURK) cell inhibition of nucleus cells (NUC). This indirect pathway in the cerebellar cortex also involves two other types of inhibitory interneurons: basket cells (Basket), which inhibit Purkinje cells, and Golgi cells (Golgi), which inhibit granule cells and are in turn excited by both mossy fibers and granule cells. Climbing fibers (CF), which make strong excitatory connections onto the Purkinje cells, have been shown to convey information about the US. Finally, increases in nucleus cell activity in response to the CS are known to drive the expression of conditioned responses. In the simulations, this learning is driven by changes in the strength of bothmf→nuc andgr→Pkj synapses.
Paper: A Mechanism for Savings in the Cerebellum. Javier F. Medina, et al. J Neurosci. 2001 Jun 1;21(11):4081-4089. PMC6762711, F1
Pathway figure: The relationship between eyelid conditioning and the circuitry of the cerebellum
